Transcription factor: CEBPA (CCAAT enhancer binding protein alpha)
Species: Homo sapiens
Database: OmniPath curated transcription factor targets

Targets, with the resources that list them (129):
- SLC10A1 (solute carrier family 10 member 1): CollecTRI, DoRothEA, PAZAR, RegNetwork, TRED, TRRUST; PMID 11031103
- MSR1 (macrophage scavenger receptor 1): CollecTRI, DoRothEA, PAZAR, RegNetwork, TRED, TRRUST; PMID 9743233
- SPSB1 (splA/ryanodine receptor domain and SOCS box containing 1): DoRothEA, PAZAR; PMID 20219941
- IL5 (interleukin 5): CollecTRI, DoRothEA, RegNetwork, TRED, TRRUST; PMID 10453008
- CCDC27 (coiled-coil domain containing 27): DoRothEA, PAZAR; PMID 20219941
- CSF3R (colony stimulating factor 3 receptor): CollecTRI, DoRothEA, ExTRI, GOA, KEGG, NTNU.Curated, PAZAR, RegNetwork, TRED, TRRUST; PMID 10233885, 10453008, 11753385, 11830484, 11978795, 17082780, 20864248, 8695841
- TAS1R1 (taste 1 receptor member 1): DoRothEA, PAZAR; PMID 20219941
- ALOX5AP (arachidonate 5-lipoxygenase activating protein): CollecTRI, DoRothEA, DoRothEA-A, HTRI, HTRIdb, PAZAR, RegNetwork, TRED; PMID 12571239
- PARK7 (Parkinsonism associated deglycase): DoRothEA, PAZAR; PMID 20219941
- HSD17B11 (hydroxysteroid 17-beta dehydrogenase 11): CollecTRI, DoRothEA, ExTRI, NTNU.Curated, PAZAR, TRRUST; PMID 21549806
- GNB1 (G protein subunit beta 1): DoRothEA, PAZAR; PMID 20219941
- PCK1 (phosphoenolpyruvate carboxykinase 1): ARACNe-GTEx, CollecTRI, DoRothEA, ExTRI, GEREDB, NTNU.Curated, PAZAR, TRRUST; PMID 10224054, 10681569, 10854692, 12237288, 12560325, 17094771, 7935427, 8093246 and 1 more
- HAMP (hepcidin antimicrobial peptide): CollecTRI, DoRothEA, ExTRI, GOA, NTNU.Curated, PAZAR, SIGNOR, TRRUST; PMID 12183449, 16946298, 18326822, 18671304
- C1orf174 (chromosome 1 open reading frame 174): DoRothEA, PAZAR; PMID 20219941
- HES3 (hes family bHLH transcription factor 3): DoRothEA, PAZAR; PMID 20219941
- HES4 (hes family bHLH transcription factor 4): DoRothEA, PAZAR; PMID 20219941
- KLHL21 (kelch like family member 21): DoRothEA, PAZAR; PMID 20219941
- ICAM1 (intercellular adhesion molecule 1): CollecTRI, DoRothEA, PAZAR, TRRUST; PMID 9916895
- DEFA1B (defensin alpha 1B): CollecTRI, DoRothEA, TRRUST; PMID 10706719
- NADK (NAD kinase): DoRothEA, HOCOMOCO, JASPAR, PAZAR; PMID 20219941
- TTC34 (tetratricopeptide repeat domain 34): DoRothEA, PAZAR; PMID 20219941
- SMYD2 (SET and MYND domain containing 2): CollecTRI, DoRothEA, DoRothEA-A, HTRI, HTRIdb, PAZAR; PMID 17242690
- PLOD1 (procollagen-lysine,2-oxoglutarate 5-dioxygenase 1): DoRothEA, PAZAR; PMID 20219941
- PRL (prolactin): CollecTRI, DoRothEA, ExTRI, NTNU.Curated, TRRUST; PMID 10499509, 11340077, 12554749, 16908544, 17187171
- BCL2 (BCL2 apoptosis regulator): CollecTRI, DoRothEA, ExTRI, IntAct, NTNU.Curated, PAZAR, RegNetwork, TFactS, TRED, TRRUST; PMID 12970736, 15713621, 16254192, 18987666, 23814099
- AGTRAP (angiotensin II receptor associated protein): DoRothEA, PAZAR; PMID 20219941
- ACAP3 (ArfGAP with coiled-coil, ankyrin repeat and PH domains 3): DoRothEA, PAZAR; PMID 20219941
- IL3 (interleukin 3): CollecTRI, DoRothEA, PAZAR, RegNetwork, TRED, TRRUST; PMID 10453008
- TNFRSF1A (TNF receptor superfamily member 1A): CollecTRI, DoRothEA, DoRothEA-A, ExTRI, HTRI, HTRIdb, NTNU.Curated, PAZAR; PMID 19523687, 20861254
- SLC2A5 (solute carrier family 2 member 5): DoRothEA, PAZAR; PMID 20219941
- MTOR (mechanistic target of rapamycin kinase): DoRothEA, PAZAR; PMID 20219941
- FBXO2 (F-box protein 2): DoRothEA, PAZAR; PMID 20219941
- CCNL2 (cyclin L2): DoRothEA, PAZAR; PMID 20219941
- SSU72 (SSU72 homolog, RNA polymerase II CTD phosphatase): DoRothEA, PAZAR; PMID 20219941
- ALB (albumin): CollecTRI, DoRothEA, ExTRI, NTNU.Curated, PAZAR, RegNetwork, TFactS, TRED, TRRUST; PMID 10198916, 10542249, 16452305, 16608438, 19932685, 7564318, 8288579, 8314088 and 1 more
- TMEM278 (transmembrane protein 278): DoRothEA, PAZAR; PMID 20219941
- PER2 (period circadian regulator 2): CollecTRI, DoRothEA, ExTRI, KEGG, KEGG-MEDICUS, NTNU.Curated, PAZAR, SIGNOR; PMID 22260161
- APOA1 (apolipoprotein A1): CollecTRI, DoRothEA, DoRothEA-A, GEREDB, ORegAnno, PAZAR, RegNetwork, TRED; PMID 15109267, 1900840
- STAR (steroidogenic acute regulatory protein): CollecTRI, DoRothEA, DoRothEA-A, HTRI, HTRIdb, PAZAR, RegNetwork, SIGNOR, TRED, TRRUST; PMID 18583320
- PGD (phosphogluconate dehydrogenase): ARACNe-GTEx, DoRothEA, PAZAR; PMID 20219941
- HSD11B1 (hydroxysteroid 11-beta dehydrogenase 1): CollecTRI, DoRothEA, ExTRI, NTNU.Curated, SIGNOR, TFactS; PMID 10906322, 17951535, 19088256
- GPR157 (G protein-coupled receptor 157): ARACNe-GTEx, DoRothEA, PAZAR; PMID 20219941
- APOC3 (apolipoprotein C3): CollecTRI, DoRothEA, DoRothEA-A, ORegAnno, PAZAR; PMID 2161843
- SAA1 (serum amyloid A1): ARACNe-GTEx, CollecTRI, DoRothEA, HOCOMOCO, RegNetwork, TFactS, TRED, TRRUST; PMID 12410800
- HSPA4 (heat shock protein family A (Hsp70) member 4): CollecTRI, DoRothEA, PAZAR, RegNetwork, TRED, TRRUST; PMID 2247079
- HES2 (hes family bHLH transcription factor 2): DoRothEA, PAZAR; PMID 20219941
- SPP1 (secreted phosphoprotein 1): CollecTRI, DoRothEA, DoRothEA-A, ExTRI, GEREDB, HTRI, HTRIdb, NTNU.Curated, PAZAR, TRRUST; PMID 14712233
- CAMTA1 (calmodulin binding transcription activator 1): DoRothEA, PAZAR; PMID 20219941
- LTF (lactotransferrin): CollecTRI, DoRothEA, DoRothEA-A, ExTRI, HTRI, HTRIdb, IntAct, NTNU.Curated, RegNetwork, TRED; PMID 12522000, 22184527
- PIK3CD (phosphatidylinositol-4,5-bisphosphate 3-kinase catalytic subunit delta): DoRothEA, PAZAR; PMID 20219941
- PERM1 (PPARGC1 and ESRR induced regulator, muscle 1): DoRothEA, PAZAR; PMID 20219941
- IGF2 (insulin like growth factor 2): CollecTRI, DoRothEA, DoRothEA-A, HTRI, HTRIdb, PAZAR, TFactS, TRRUST; PMID 7659086
- IL6 (interleukin 6): CollecTRI, DoRothEA, ExTRI, GEREDB, HOCOMOCO, JASPAR, KEGG, NTNU.Curated, RegNetwork, TRED, TRRUST; PMID 10748205, 11975924, 15158360
- TMEM201 (transmembrane protein 201): DoRothEA, PAZAR; PMID 20219941
- ACOT7 (acyl-CoA thioesterase 7): DoRothEA, HOCOMOCO, PAZAR; PMID 20219941
- CSF1 (colony stimulating factor 1): CollecTRI, DoRothEA, PAZAR, RegNetwork, TRED, TRRUST; PMID 9632776
- ELANE (elastase, neutrophil expressed): CollecTRI, DoRothEA, ExTRI, NTNU.Curated, RegNetwork, SIGNOR, TRED, TRRUST; PMID 12949251, 16247445, 17360796, 19620402, 8756629
- SLC2A7 (solute carrier family 2 member 7): DoRothEA, PAZAR; PMID 20219941
- PRDM16 (PR/SET domain 16): DoRothEA, PAZAR; PMID 20219941
- UBE4B (ubiquitination factor E4B): DoRothEA, PAZAR; PMID 20219941
- ID1 (inhibitor of DNA binding 1): CollecTRI, DoRothEA, PAZAR, TRRUST; PMID 22568493
- CLSTN1 (calsyntenin 1): DoRothEA, PAZAR; PMID 20219941
- F9 (coagulation factor IX): CollecTRI, DoRothEA, DoRothEA-A, HTRI, HTRIdb, RegNetwork, SIGNOR, TRED, TRRUST; PMID 8075306
- ENO1 (enolase 1): DoRothEA, PAZAR; PMID 20219941
- FN1 (fibronectin 1): CollecTRI, DoRothEA, JASPAR, PAZAR, RegNetwork, TRED, TRRUST; PMID 1320003
- SOCS3 (suppressor of cytokine signaling 3): CollecTRI, DoRothEA, ExTRI, GEREDB, NTNU.Curated, PAZAR, TRRUST; PMID 18212493, 19332118, 20351777
- INSR (insulin receptor): CollecTRI, DoRothEA, ExTRI, NTNU.Curated, PAZAR, ReMap, TRRUST; PMID 8288055
- ERRFI1 (ERBB receptor feedback inhibitor 1): DoRothEA, JASPAR, PAZAR; PMID 20219941
- NPHP4 (nephrocystin 4): DoRothEA, PAZAR; PMID 20219941
- SPI1 (Spi-1 proto-oncogene): ARACNe-GTEx, CollecTRI, DoRothEA, DoRothEA-A, ExTRI, FANTOM4, GEREDB, GOA, NTNU.Curated, PAZAR, SIGNOR, TRRUST; PMID 12032776, 12949251, 14592841, 14636649, 17671233, 20972335, 24429361
- KIF1B (kinesin family member 1B): DoRothEA, PAZAR; PMID 20219941
- UBIAD1 (UbiA prenyltransferase domain containing 1): DoRothEA, PAZAR; PMID 20219941
- DRAXIN (dorsal inhibitory axon guidance protein): DoRothEA, PAZAR; PMID 20219941
- HP (haptoglobin): CollecTRI, DoRothEA, DoRothEA-A, ExTRI, HTRI, HTRIdb, NTNU.Curated, PAZAR, RegNetwork, TFactS, TRED; PMID 12074569, 14661730, 16172914
- PCK2 (phosphoenolpyruvate carboxykinase 2, mitochondrial): ARACNe-GTEx, CollecTRI, DoRothEA, PAZAR, RegNetwork, TRED, TRRUST; PMID 11042264
- SERPINC1 (serpin family C member 1): CollecTRI, DoRothEA, PAZAR, RegNetwork, TRED, TRRUST; PMID 8910619
- H6PD (hexose-6-phosphate dehydrogenase/glucose 1-dehydrogenase): DoRothEA, HOCOMOCO, PAZAR; PMID 20219941
- MIIP (migration and invasion inhibitory protein): DoRothEA, HOCOMOCO, PAZAR; PMID 20219941
- CCL2 (C-C motif chemokine ligand 2): CollecTRI, CytReg, DoRothEA, GOA, TRRUST; PMID 24429361
- CXCR2 (C-X-C motif chemokine receptor 2): CollecTRI, DoRothEA, PAZAR, TRRUST; PMID 18555777
- FAAP20 (FA core complex associated protein 20): DoRothEA, PAZAR; PMID 20219941
- SKI (SKI proto-oncogene): DoRothEA, PAZAR; PMID 20219941
- CFAP74 (cilia and flagella associated protein 74): DoRothEA, PAZAR; PMID 20219941
- GAPDH (glyceraldehyde-3-phosphate dehydrogenase): CollecTRI, DoRothEA, DoRothEA-A, GEREDB, HTRI, HTRIdb, TRRUST; PMID 12842822, 7864870
- LEP (leptin): ARACNe-GTEx, CollecTRI, DoRothEA, ExTRI, NTNU.Curated, PAZAR, RegNetwork, TRED, TRRUST; PMID 11340085, 12049196, 12861022, 16461934, 21304902, 21983012, 23544093, 8570651 and 3 more
- VAMP3 (vesicle associated membrane protein 3): DoRothEA, PAZAR; PMID 20219941
- CES1 (carboxylesterase 1): CollecTRI, DoRothEA, DoRothEA-A, ExTRI, HTRI, HTRIdb, NTNU.Curated, PAZAR; PMID 15752068, 18305377
- STAT3 (signal transducer and activator of transcription 3): CollecTRI, DoRothEA, PAZAR, ReMap, TRRUST; PMID 24429361
- UBE2J2 (ubiquitin conjugating enzyme E2 J2): DoRothEA, PAZAR; PMID 20219941
- CA6 (carbonic anhydrase 6): DoRothEA, PAZAR; PMID 20219941
- CRMP1 (collapsin response mediator protein 1): CollecTRI, DoRothEA, ExTRI, JASPAR, NTNU.Curated, PAZAR, TFactS, TRRUST; PMID 18524846
- PEX14 (peroxisomal biogenesis factor 14): DoRothEA, PAZAR; PMID 20219941
- MTHFR (methylenetetrahydrofolate reductase): DoRothEA, PAZAR; PMID 20219941
- S100A9 (S100 calcium binding protein A9): CollecTRI, DoRothEA, DoRothEA-A, ExTRI, HTRI, HTRIdb, NTNU.Curated, PAZAR, SIGNOR, TRRUST; PMID 9706399, 9717674
- SFTPD (surfactant protein D): CollecTRI, DoRothEA, DoRothEA-A, ExTRI, NTNU.Curated, RegNetwork, SIGNOR, TRED, TRRUST; PMID 11596110, 11912209
- TP73 (tumor protein p73): DoRothEA, PAZAR; PMID 20219941
- CSF2RA (colony stimulating factor 2 receptor subunit alpha): ARACNe-GTEx, CollecTRI, DoRothEA, TRRUST; PMID 7565736
- AFP (alpha fetoprotein): CollecTRI, DoRothEA, DoRothEA-A, ExTRI, HTRI, HTRIdb, NTNU.Curated, PAZAR, TRRUST; PMID 1377818, 15924879, 17188819, 7518671, 7549116
- DNAJC11 (DnaJ heat shock protein family (Hsp40) member C11): DoRothEA, PAZAR; PMID 20219941
- TNFRSF1B (TNF receptor superfamily member 1B): DoRothEA, PAZAR; PMID 20219941
- CEBPA (CCAAT enhancer binding protein alpha): CollecTRI, DoRothEA, ExTRI, NTNU.Curated, PAZAR, SIGNOR, TFactS; PMID 11283671, 12032776, 12502863, 12885907, 12915572, 19380823, 19742317, 19901962 and 8 more
- ITGAX (integrin subunit alpha X): CollecTRI, DoRothEA, ExTRI, HOCOMOCO, NTNU.Curated, PAZAR, TFactS, TRRUST; PMID 12935984, 9360988
- CEP104 (centrosomal protein 104): DoRothEA, PAZAR; PMID 20219941
- CHD5 (chromodomain helicase DNA binding protein 5): DoRothEA, PAZAR; PMID 20219941
- IL10 (interleukin 10): CollecTRI, CytReg, DoRothEA, IntAct, PAZAR, RegNetwork, TRED, TRRUST; PMID 12219016, 12493739
- THOC1 (THO complex subunit 1): CollecTRI, DoRothEA, DoRothEA-A, HTRI, HTRIdb, PAZAR; PMID 17242690
- PTGS2 (prostaglandin-endoperoxide synthase 2): CollecTRI, DoRothEA, DoRothEA-A, ExTRI, HTRI, HTRIdb, NTNU.Curated, RegNetwork, TFactS, TRED; PMID 10956548, 12914528, 20506344
- TMEM52 (transmembrane protein 52): ARACNe-GTEx, DoRothEA, PAZAR; PMID 20219941
- SOX4 (SRY-box transcription factor 4): CollecTRI, DoRothEA, PAZAR, SIGNOR; PMID 24183681
- MAD1L1 (mitotic arrest deficient 1 like 1): CollecTRI, DoRothEA, PAZAR, TRRUST; PMID 21345218
- CD163 (CD163 molecule): CollecTRI, DoRothEA, TRRUST; PMID 10725797
- GPR153 (G protein-coupled receptor 153): ARACNe-GTEx, DoRothEA, PAZAR; PMID 20219941
- RERE (arginine-glutamic acid dipeptide repeats): DoRothEA, PAZAR, ReMap; PMID 20219941
- PRKCZ (protein kinase C zeta): DoRothEA, PAZAR; PMID 20219941
- VLDLR (very low density lipoprotein receptor): CollecTRI, DoRothEA, PAZAR, TRRUST; PMID 10064725
- AJAP1 (adherens junctions associated protein 1): DoRothEA, PAZAR; PMID 20219941
- PLCH2 (phospholipase C eta 2): DoRothEA, PAZAR; PMID 20219941
- B3GALT6 (beta-1,3-galactosyltransferase 6): DoRothEA, PAZAR; PMID 20219941
- VPS13D (vacuolar protein sorting 13 homolog D): DoRothEA, PAZAR, ReMap; PMID 20219941
- TLR9 (toll like receptor 9): CollecTRI, DoRothEA, ExTRI, GEREDB, NTNU.Curated, TRRUST; PMID 15294971
- LZIC (leucine zipper and CTNNBIP1 domain containing): DoRothEA, PAZAR; PMID 20219941
- DEFA3 (defensin alpha 3): CollecTRI, DoRothEA, DoRothEA-A, ExTRI, HTRI, HTRIdb, NTNU.Curated, TRRUST; PMID 10706719
- HK3 (hexokinase 3): ARACNe-GTEx, CollecTRI, DoRothEA, TRRUST; PMID 24584857
- IGF1 (insulin like growth factor 1): CollecTRI, DoRothEA, PAZAR, ReMap, RegNetwork, TFactS, TRED, TRRUST; PMID 7708053
- CYP3A4 (cytochrome P450 family 3 subfamily A member 4): CollecTRI, DoRothEA, ExTRI, NTNU.Curated, PAZAR, TRRUST; PMID 12542705, 12695546, 15100175, 15778453
- MYC (MYC proto-oncogene, bHLH transcription factor): CollecTRI, DoRothEA, ExTRI, FANTOM4, KEGG, NTNU.Curated, PAZAR, SIGNOR, TRRUST; PMID 11340171, 12032779, 12757710, 20581311
- SLC25A33 (solute carrier family 25 member 33): DoRothEA, PAZAR; PMID 20219941
- HOMER3 (homer scaffold protein 3): CollecTRI, DoRothEA, PAZAR, RegNetwork, TRED, TRRUST; PMID 14645007
- KCNAB2 (potassium voltage-gated channel subfamily A regulatory beta subunit 2): DoRothEA, PAZAR; PMID 20219941
